Organism: Homo sapiens
Source: PhosphoSitePlus regulatory sites

Modified sites with a known effect (1):
- K81 ubiquitylation: TVFKGSKkPYLKECI | domain EAF | process: apoptosis, inhibited | PMID 27058417

Protein: EAF2 (ELL associated factor 2)
Protein type: Transcription regulation
UniProt: Q96CJ1
